Reaction: acetyl-CoA + 8 malonyl-CoA + 23 H(+) + 16 NADPH = 8 CO2 + octadecanoate + 16 NADP(+) + 9 CoA + 7 H2O
Mass and charge balanced.
Compounds:
- acetyl-CoA (MNXM1104266; chebi:57288), C23H34N7O17P3S, charge -4, SMILES CC(=O)SCCNC(=O)CCNC(=O)[C@H](O)C(C)(C)COP(=O)([O-])OP(=O)([O-])OC[C@H]1O[C@@H](N2C=NC3=C2N=CN=C3N)[C@H](O)[C@@H]1OP(=O)([O-])[O-]
- malonyl-CoA (MNXM1106093; chebi:57384), C24H33N7O19P3S, charge -5, SMILES CC(C)(COP(=O)([O-])OP(=O)([O-])OC[C@H]1O[C@@H](N2C=NC3=C2N=CN=C3N)[C@H](O)[C@@H]1OP(=O)([O-])[O-])[C@@H](O)C(=O)NCCC(=O)NCCSC(=O)CC(=O)[O-]
- H(+) (MNXM1; mnx:PROTON), H, charge 1, SMILES [H+]
- NADPH (MNXM738702; chebi:57783), C21H26N7O17P3, charge -4, SMILES NC(=O)C1=CN([C@@H]2O[C@H](COP(=O)([O-])OP(=O)([O-])OC[C@H]3O[C@@H](N4C=NC5=C4N=CN=C5N)[C@H](OP(=O)([O-])[O-])[C@@H]3O)[C@@H](O)[C@H]2O)C=CC1
- CO2 (MNXM13; chebi:16526), CO2, charge 0, SMILES O=C=O
- octadecanoate (MNXM236; chebi:25629), C18H35O2, charge -1, SMILES CCCCCCCCCCCCCCCCCC(=O)[O-]
- NADP(+) (MNXM5; chebi:58349), C21H25N7O17P3, charge -3, SMILES NC(=O)C1=CC=C[N+]([C@@H]2O[C@H](COP(=O)([O-])OP(=O)([O-])OC[C@H]3O[C@@H](N4C=NC5=C4N=CN=C5N)[C@H](OP(=O)([O-])[O-])[C@@H]3O)[C@@H](O)[C@H]2O)=C1
- CoA (MNXM727276; chebi:57287), C21H32N7O16P3S, charge -4, SMILES CC(C)(COP(=O)([O-])OP(=O)([O-])OC[C@H]1O[C@@H](N2C=NC3=C2N=CN=C3N)[C@H](O)[C@@H]1OP(=O)([O-])[O-])[C@@H](O)C(=O)NCCC(=O)NCCS
- H2O (WATER; mnx:WATER), H2O, charge 0, SMILES [H]O[H]

The same reaction in each source database:
- BiGG: 8 CO2 CO2 + 9 Coenzyme A + 7 H2O H2O + 16 Nicotinamide adenine dinucleotide phosphate + Octadecanoate (n-C18:0) = Acetyl-CoA + 23 H+ + 8 Malonyl CoA C24H33N7O19P3S + 16 Nicotinamide adenine dinucleotide phosphate - reduced
- ModelSEED: 16 NADPH + Acetyl-CoA + 23 H+ + 8 Malonyl-CoA = 7 H2O + 16 NADP + 9 CoA + 8 CO2 + ocdca

Names: B-ketoacyl synthetase (octadecanoate); b-ketoacyl synthetase (octadecanoate); KAS13; b-ketoacyl synthetase (n-C18:0); beta-ketoacyl-[acyl-carrier-protein] synthase I
EC numbers: 2.3.1.41 (beta-ketoacyl-[acyl-carrier-protein] synthase I)
Source identifiers: BiGG KAS13, ModelSEED rxn10029
MetaNetX MNXR188301
